Cnidarian Venoms
Cavia porcellus, Comparative Toxicogenomics Database, MeSH D003064

Effects on cell and tissue processes:
- Cnidarian Venoms results in decreased cardiac muscle contraction, in Heart (PMID 4396129)
- Cnidarian Venoms results in decreased regulation of heart rate, in Heart (PMID 4396129)
